Organism: Mus musculus

Ligands in cell-cell communication lists:
Fgf1 (Fibroblast growth factor 1): listed by Baccin 2020, Cain 2020, CellChatDB v2, CellTalkDB, ConnectomeDB2025, Ding 2016, LIANA mouse consensus, NicheNet v1, Skelly 2018, Yuzwa 2016; FGF signalling; secreted signaling; inferred from the human pair; GrowthFactor; secreted ligand; curators' verdict: correct; PMID 4393358, 16597617, 14732692, 21894939, 24509440, 10574949
Fgf2 (Fibroblast growth factor 2): listed by Baccin 2020, Cain 2020, CellChatDB v2, CellTalkDB, ConnectomeDB2025, Ding 2016, LIANA mouse consensus, NicheNet v1, Skelly 2018, Yuzwa 2016; FGF signalling; secreted signaling; inferred from the human pair; Cytokine; secreted ligand; curators' verdict: not expressed; PMID 4393358, 16597617, 31203572, 29866768, 30343534, 10574949, 21894939
Fgf4 (Fibroblast growth factor 4): listed by Baccin 2020, Cain 2020, CellChatDB v2, CellTalkDB, ConnectomeDB2025, Ding 2016, LIANA mouse consensus, NicheNet v1, Skelly 2018, Yuzwa 2016; FGF signalling; secreted signaling; inferred from the human pair; GrowthFactor; secreted ligand; curators' verdict: not expressed; PMID 4393358, 16597617, 23403721, 11486033
Fgf5 (Fibroblast growth factor 5): listed by Baccin 2020, Cain 2020, CellChatDB v2, CellTalkDB, ConnectomeDB2025, Ding 2016, LIANA mouse consensus, NicheNet v1, Skelly 2018, Yuzwa 2016; FGF signalling; secreted signaling; inferred from the human pair; GrowthFactor; secreted ligand; curators' verdict: not expressed; PMID 4393358, 16597617, 23403721, 8663044
Fgf8 (Fibroblast growth factor 8): listed by Baccin 2020, Cain 2020, CellChatDB v2, CellTalkDB, ConnectomeDB2025, Ding 2016, LIANA mouse consensus, NicheNet v1, Skelly 2018, Yuzwa 2016; FGF signalling; secreted signaling; inferred from the human pair; GrowthFactor; secreted ligand; curators' verdict: not expressed; PMID 4393358, 16597617, 10574949, 15830353, 8663044, 11486033
Fgf9 (Fibroblast growth factor 9): listed by Baccin 2020, Cain 2020, CellChatDB v2, CellTalkDB, ConnectomeDB2025, Ding 2016, LIANA mouse consensus, NicheNet v1, Skelly 2018, Yuzwa 2016; FGF signalling; secreted signaling; GrowthFactor; secreted ligand; curators' verdict: not expressed; PMID 4393358, 16597617, 10574949, 15231666, 8576175, 8663044
Fgf15 (Fibroblast growth factor 15): listed by Baccin 2020, Cain 2020, CellChatDB v2, CellTalkDB, ConnectomeDB2025, Ding 2016, LIANA mouse consensus, NicheNet v1, Skelly 2018; FGF signalling; secreted signaling; inferred from the human pair; GrowthFactor; secreted ligand; curators' verdict: not expressed; PMID 4393358, 16597617
Fgf16 (Fibroblast growth factor 16): listed by Baccin 2020, Cain 2020, CellChatDB v2, CellTalkDB, ConnectomeDB2025, Ding 2016, LIANA mouse consensus, NicheNet v1, Skelly 2018; FGF signalling; secreted signaling; inferred from the human pair; GrowthFactor; secreted ligand; curators' verdict: not expressed; PMID 4393358, 16597617
Fgf17 (Fibroblast growth factor 17): listed by Baccin 2020, Cain 2020, CellChatDB v2, CellTalkDB, ConnectomeDB2025, Ding 2016, LIANA mouse consensus, NicheNet v1, Skelly 2018; FGF signalling; secreted signaling; inferred from the human pair; GrowthFactor; secreted ligand; curators' verdict: not expressed; PMID 4393358, 16597617, 10751172
Fgf18 (Fibroblast growth factor 18): listed by Baccin 2020, Cain 2020, CellChatDB v2, CellTalkDB, ConnectomeDB2025, Ding 2016, LIANA mouse consensus, NicheNet v1, Skelly 2018; FGF signalling; secreted signaling; GrowthFactor; secreted ligand; curators' verdict: correct; PMID 4393358, 16597617, 16093398, 15781473
Fgf23 (Fibroblast growth factor 23): listed by Baccin 2020, Cain 2020, CellChatDB v2, CellTalkDB, ConnectomeDB2025, LIANA mouse consensus, NicheNet v1, Skelly 2018; FGF signalling; secreted signaling; predicted; GrowthFactor; secreted ligand; curators' verdict: not expressed; PMID 4393358, 16597617, 12032146, 16081635
Fgf6 (Fibroblast growth factor 6): listed by Baccin 2020, Cain 2020, CellChatDB v2, CellTalkDB, ConnectomeDB2025, LIANA mouse consensus, NicheNet v1, Skelly 2018; FGF signalling; secreted signaling; inferred from the human pair; predicted; GrowthFactor; secreted ligand; curators' verdict: not expressed; PMID 4393358, 16597617, 8663044
Fgf7 (Fibroblast growth factor 7): listed by Baccin 2020, Cain 2020, CellTalkDB, LIANA mouse consensus, NicheNet v1, Skelly 2018, Yuzwa 2016; predicted; GrowthFactor; secreted ligand; curators' verdict: incorrect; PMID 16597617, 8663044
Fgf13 (Fibroblast growth factor 13): listed by Cain 2020, CellTalkDB, Ding 2016, LIANA mouse consensus, NicheNet v1, Skelly 2018; PMID 16597617
Fgf3 (Fibroblast growth factor 3): listed by Baccin 2020, Cain 2020, CellTalkDB, LIANA mouse consensus, NicheNet v1, Skelly 2018; predicted; GrowthFactor; secreted ligand; curators' verdict: not expressed; PMID 16597617, 8663044
Fgf10 (Fibroblast growth factor 10): listed by Cain 2020, CellTalkDB, Ding 2016, NicheNet v1, Skelly 2018; PMID 16597617, 10821861
Fgf11 (Fibroblast growth factor 11): listed by Cain 2020, CellTalkDB, Ding 2016, NicheNet v1, Skelly 2018; PMID 16597617
Fgf12 (Fibroblast growth factor 12): listed by Cain 2020, CellTalkDB, Ding 2016, NicheNet v1, Skelly 2018; PMID 16597617
Fgf14 (Fibroblast growth factor 14): listed by Cain 2020, CellTalkDB, Ding 2016, NicheNet v1, Skelly 2018; PMID 16597617
Fgf20 (Fibroblast growth factor 20): listed by CellChatDB v2, CellTalkDB, ConnectomeDB2025, LIANA mouse consensus, NicheNet v1; FGF signalling; secreted signaling; inferred from the human pair; predicted; PMID 4393358, 16597617, 15621532
Fgf21 (Fibroblast growth factor 21): listed by CellChatDB v2, CellTalkDB, ConnectomeDB2025, LIANA mouse consensus; FGF signalling; secreted signaling; inferred from the human pair; PMID 4393358, 16597617, 23403721
Hsp90aa1 (Heat shock protein HSP 90-alpha): listed by Cain 2020, CellTalkDB, Skelly 2018; PMID 21487019
Chgb (Secretogranin-1): listed by NicheNet v1, Yuzwa 2016; predicted
Bgn (Biglycan): listed by ConnectomeDB2025; inferred from the human pair; PMID 25260943
Bmp2 (Bone morphogenetic protein 2): listed by NicheNet v1; predicted
Bmp4 (Bone morphogenetic protein 4): listed by NicheNet v1; predicted
Ccn2 (CCN family member 2): listed by ConnectomeDB2025; inferred from the human pair; PMID 23142580
Ctgf: listed by NicheNet v1; predicted
Fam3b (Protein FAM3B): listed by ConnectomeDB2025; inferred from the human pair; PMID 33975953
Hspg2 (Basement membrane-specific heparan sulfate proteoglycan core protein): listed by NicheNet v1; predicted
Kl (Klotho): listed by NicheNet v1; predicted
Pik3cb (Phosphatidylinositol 4,5-bisphosphate 3-kinase catalytic subunit beta isoform): listed by NicheNet v1; predicted

Receptor: Fgfr3
Protein name: Fibroblast growth factor receptor 3